Reaction: a 1-lysophosphatidylcholine + a fatty acid = a phosphatidylcholine + H2O
Not balanced or not checked.
Compounds:
- a 1-lysophosphatidylcholine (MNXM1108089; metacycM:2-Acylglycero-Phosphocholines), C9H19NO7P*, charge 0, SMILES [*]C(=O)O[C@H](CO)COP(=O)([O-])OCC[N+](C)(C)C
- a fatty acid (MNXM739618; metacycM:Fatty-Acids), CO2*, charge -1, SMILES [*]C(=O)[O-]
- a phosphatidylcholine (MNXM726688; metacycM:PHOSPHATIDYLCHOLINE), C10H19NO8P*2, charge 1, SMILES [*]C(=O)OC[C@H](COP(=O)(O)OCC[N+](C)(C)C)OC([*])=O
- H2O (WATER; mnx:WATER), H2O, charge 0, SMILES [H]O[H]

The same reaction in each source database:
- MetaCyc: a phosphatidylcholine + H2O => a 1-lysophosphatidylcholine + a fatty acid + H+

Names: phospholipase A1
EC numbers: 3.1.1.32 (phospholipase A1)
Source identifiers: MetaCyc PHOSPHOLIPASE-A1-RXN
MetaNetX MNXR116133
